BIN1: innate immunity interactions
Curated in InnateDB. Organism: Homo sapiens.

APP physically associates with BIN1 (physical association). protein array, PMID 21832049